Text mining of the figure suggests these Homo sapiens genes: GALK2, RENBP, UAP1, GNE, GALE, DPAGT1, FPGT

Caption: Selective pathway utilization of analogs is ensured by the nonpermissivity of enzymes at critical junctures. The interconnectedness of glycosylation pathways linking hexosamines (and fucose) used in metabolic glycoengineering is diagrammed indicating enzymes that are restrictive to analog utilization (the complete names of the enzymes are provided in Table S1 in the Supplementary Data available online). The restrictive nature of key enzymes results in the partitioning of GalNAc, GlcNAc, ManNAc, and fucose analogs into selectively targeted classes of mature glycans (inset, indicated with the starred symbols).
Paper: Metabolic glycoengineering: Sialic acid and beyond. Jian Du, et al. Glycobiology. 2009 Dec;19(12):1382-1401. PMC2770326, F6
Pathway figure: Selective pathway utilization of analogs is ensured by the nonpermissivity of enzymes at critical junctures
